Reaction: beta-D-glucose 6-phosphate (MNXM1105856) + D-fructose (MNXM1363862) = sucrose 6(F)-phosphate (MNXM725918) + H2O (WATER)
Mass and charge balanced.

The same reaction in each source database:
- ModelSEED: H2O + 6-Phosphosucrose = beta-D-Glucose 6-phosphate + C10906
- ModelSEED: H2O + 6-Phosphosucrose = D-Fructose + beta-D-Glucose 6-phosphate

Names: 3.2.1.26-RXN; reac_109; Beta-fructofuranosidase; rxn102_v; rxn102_p; rxn102_c; beta-fructofuranosidase
EC numbers: 3.2.1.26 (beta-fructofuranosidase)
Source identifiers: ModelSEED rxn30584, ModelSEED rxn33675, ModelSEED rxn33684, ModelSEED rxn33690
MetaNetX MNXR179287
